Exported proteins of Plasmodium falciparum with confirmed location

Organism: Plasmodium falciparum 3D7
Source: Malaria Parasite Metabolic Pathways (MPMP)

Roles in the map and the genes that fill them:
- PF3D7_0113700: heat shock protein 40, type II
- PF3D7_0501100: co-chaperone j domain protein jdp
- PF3D7_0831700: PfHsp70-x
- PF3D7_0702400: small exported membrane protein 1
- PF3D7_0830400: cra domain-containing protein, putative
- PF3D7_0601900
- PF3D7_1252300: conserved Plasmodium protein, unknown function
- PF3D7_1033200
- PF3D7_0501000: Plasmodium exported protein, unknown function
- PF3D7_0702500: Plasmodium exported protein, unknown function
- PF3D7_1353100: Plasmodium exported protein, unknown function
- PF3D7_0402400: Plasmodium exported protein, unknown function gametocyte exported protein 18
- PF3D7_1148900
- PF3D7_1201300: liver stage associated protein 1 early transcribed membrane protein
- PF3D7_1370300
- PF3D7_1334500: MSP7-like protein
- PF3D7_0101400: exported protein family 1, pseudogene
- PF3D7_0101200
- PF3D7_0101100: exported protein family 4 Plasmodium exported protein (hyp5), unknown function
- PF3D7_1001900: Plasmodium exported protein (hyp16), unknown function
- PF3D7_0830600: Plasmodium exported protein (PHISTc), unknown function
- PF3D7_0501200
- PF3D7_0935900: ring-exported protein 1
- PF3D7_0936000
- PF3D7_0501300
- PF3D7_0702300: sporozoite threonine and asparagine-rich protein
- PF3D7_0603400: trophozoite exported protein 1
- PF3D7_0830500: tryptophan/threonine-rich antigen sporozoite and liver stage tryptophan-rich protein, putative
- PF3D7_0731100: gametocyte exported protein 11 EMP1-trafficking protein
- PF3D7_0718100: exported serine/threonine protein kinase
- PF3D7_1200800: serine/threonine protein kinase, FIKK family
- PF3D7_0424500: serine/threonine protein kinase, FIKK family
- PF3D7_0902200: serine/threonine protein kinase, FIKK family
- PF3D7_0902500: serine/threonine protein kinase, FIKK family
- PF3D7_1149000
- PF3D7_0114100: Pfmc-2TM Maurer's cleft two transmembrane protein
- PF3D7_0202200: EMP1-trafficking protein
- PF3D7_0202000
- PF3D7_0201900: erythrocyte membrane protein 3
- PF3D7_0402200
- PF3D7_0424400: surface-associated interspersed protein 4.2 (SURFIN 4.2)
- PF3D7_1016300: glycophorin binding protein
- PF3D7_1478600: EMP1-trafficking protein
- PF3D7_1334700: MSP7-like protein
- PF3D7_0801000: Plasmodium exported protein PHISTc
- PF3D7_0936300: ring-exported protein 3
- PF3D7_0830300: sporozoite invasion-associated protein 2
- PF3D7_1404800: conserved Plasmodium protein, unknown function
- PF3D7_1334300: MSP7-like protein
- PF3D7_0500800
- PF3D7_0532400: lysine-rich membrane-associated PHISTb protein
- PF3D7_0936800: Plasmodium exported protein (PHISTc), unknown function
- PF3D7_0310400
- PF3D7_0102200: ring-infected erythrocyte surface antigen
- PF3D7_0302200: cytoadherence linked asexual protein 3.2
- PF3D7_0935800: cytoadherence linked asexual protein 9
- PF3D7_0220800
- PF3D7_0302500
- PF3D7_1353200: membrane associated histidine-rich protein 2
- PF3D7_0705800: cysteine-rich secretory protein

Category: Physiology > Protein Export
